TRPC3: pathway-derived functional interactions
Reactome functional interaction network. Organism: Homo sapiens.

TRPC3 inhibits (-) and is acted on by [activation, inhibition] KCNQ3, KCNQ5.
TRPC3 is functionally linked, without direction, to [same complex] TRPC1, TRPC4, TRPC5.
TRPC3 is functionally linked, without direction, to [same reaction] PRKG1, PRKG2.